Curated chemical-gene interactions, Comparative Toxicogenomics Database
Organism: Gallus gallus

The compound results in decreased expression of mRNA:
- CPT1A, HMGCR, PPARA, PRKAA1 (PMID 34088127)

The compound results in increased expression of mRNA:
- ACACA, GPAT, STK11 (PMID 34088127)

The compound results in decreased activity of protein:
- ACHE, PNPLA6 (PMID 10509429)

The compound results in increased expression of protein:
- GFAP (PMID 34088127)

Effects on cell and tissue processes:
- the compound results in increased apoptotic process, in Cerebrum (PMID 34088127)
- the compound results in decreased mitochondrion organization, in Cerebrum, Mitochondria (PMID 34088127)

Compound: Dichlorvos (MeSH D004006)
